Wdr11 (MGI:MGI:1920230)
GO-CAM causal activity model. Organism: Mus musculus.

Other statements:
- Wdr11 (located in cilium) [PMID 22326026]
- Wdr11 (located in cytoplasm) [PMID 20887964]